N-acetylmuramate degradation in Oenococcus oeni (strain ATCC BAA-331 / PSU-1)

Class: Amino-sugar metabolism

Member: N-acetylmuramic acid 6-phosphate etherase, gene murQ (OEOE_0038), UniProt Q04HN0, EC 4.2.1.126
  N-acetyl-D-muramate 6-phosphate + H2O = N-acetyl-D-glucosamine 6-phosphate + (R)-lactate [RHEA:26410]
  Function: Specifically catalyzes the cleavage of the D-lactyl ether substituent of MurNAc 6-phosphate, producing GlcNAc 6-phosphate and D-lactate.
  Evidence for the pathway: by sequence model
